A lipid-related gene of Danio rerio (LIPID MAPS Proteome Database).

Similarity: Belongs to the WD repeat SVP1 family. {ECO:0000305}.
Similarity: Contains 3 WD repeats. {ECO:0000305}.
GO function: phosphatidylinositol-3,5-bisphosphate binding (IBA); phosphatidylinositol-3-phosphate binding (IBA)
GO process: autophagic vacuole assembly (IBA)
Domains: WD40_repeat; WD40-repeat-containing domain; WD40/YVTN repeat-like-containing domain

This is wdr45, WD repeat domain 45 (Danio rerio).